Cefonicid
KEGG drug group DG00562

Class:
Antibacterial
DG01710  beta-Lactam antibiotic
DG01714  Cephalosporin skeleton group
DG01488  Cephem
DG01775  Second-generation cephalosporin

Members:
D07644  Cefonicid (INN)
D00912  Cefonicid sodium (USP)
D03426  Cefonicid monosodium (USAN)

Comment:
ATC code: J01DC06
